Organism: Francisella tularensis subsp. tularensis (strain WY96-3418)

Member: Bifunctional protein GlmU, gene glmU (FTW_1687), UniProt A4IZM7, EC 2.7.7.23, 2.3.1.157
  alpha-D-glucosamine 1-phosphate + acetyl-CoA = N-acetyl-alpha-D-glucosamine 1-phosphate + CoA + H(+) [RHEA:13725]
  N-acetyl-alpha-D-glucosamine 1-phosphate + UTP + H(+) = UDP-N-acetyl-alpha-D-glucosamine + diphosphate [RHEA:13509]
  Cofactors: Mg(2+)
  Location: Cytoplasm
  Function: Catalyzes the last two sequential reactions in the de novo biosynthetic pathway for UDP-N-acetylglucosamine (UDP-GlcNAc). The C-terminal domain catalyzes the transfer of acetyl group from acetyl coenzyme A to glucosamine-1-phosphate (GlcN-1-P) to produce N-acetylglucosamine-1-phosphate (GlcNAc-1-P), which is converted into UDP-GlcNAc by the transfer of uridine 5-monophosphate (from uridine 5-triphosphate), a reaction catalyzed by the N-terminal domain.
  Evidence for the pathway: by sequence model
Member: Lipid-A-disaccharide synthase, gene lpxB (FTW_0358), UniProt A4IWJ7, EC 2.4.1.182
  a lipid X + a UDP-2-N,3-O-bis[(3R)-3-hydroxyacyl]-alpha-D-glucosamine = a lipid A disaccharide + UDP + H(+) [RHEA:67828]
  Function: Condensation of UDP-2,3-diacylglucosamine and 2,3-diacylglucosamine-1-phosphate to form lipid A disaccharide, a precursor of lipid A, a phosphorylated glycolipid that anchors the lipopolysaccharide to the outer membrane of the cell.
  Evidence for the pathway: by sequence model

Pathway: LPS lipid A biosynthesis (bacterial outer membrane biogenesis) in Francisella tularensis subsp. tularensis (strain WY96-3418).
